Possible Homo sapiens genes, matched automatically to the figure's text: PAEP, TYR, TYRP1

Caption: DAH7P synthase reaction and shikimate pathway.
Paper: Synergistic Allostery, a Sophisticated Regulatory Network for the Control of Aromatic Amino Acid Biosynthesis in Mycobacterium tuberculosis. Celia J. Webby, et al. J Biol Chem. 2010 Oct 1;285(40):30567-30576. PMC2945551, F1
Pathway figure: DAH7P synthase reaction and shikimate pathway
